9-hydroxybenzo(a)pyrene
Homo sapiens, Comparative Toxicogenomics Database, MeSH C021337

Interactions in context:
- [Benzo(a)pyrene results in increased expression of CYP1A1 mRNA] which results in increased secretion of 9-hydroxybenzo(a)pyrene (PMID 32227843)
